Curated chemical-gene interactions, Comparative Toxicogenomics Database
Organism: Rattus norvegicus

The compound results in increased phosphorylation of protein:
- Acaca (PMID 22492524)

The compound results in increased activity of protein:
- Cat (PMID 18377884)

The compound results in decreased phosphorylation of protein:
- Rps6 (PMID 22492524)

Effects on cell and tissue processes:
- the compound results in decreased gluconeogenesis, in Hepatocytes, Cells, Cultured (PMID 22492524)
- the compound inhibits the reaction [Cyclic AMP results in increased glucose-6-phosphatase activity], in Liver, Cell Line, Tumor (PMID 22492524)
- the compound results in decreased glucose-6-phosphatase activity, in Liver, Cell Line, Tumor (PMID 22492524)

Compound: Biguanides (MeSH D001645)
